Disease: Proliferative vasculopathy and hydranencephaly-hydrocephaly syndrome
KEGG disease H01120
Also called: Cerebral proliferative glomeruloid vasculopathy (PGV); Fowler syndrome
Category: Nervous system disease

Proliferative vasculopathy and hydranencephaly-hydrocephaly syndrome (PVHH), also known as Fowler syndrome, is an autosomal-recessively inherited prenatal lethal disorder of brain angiogenesis, resulting in abnormally thickened and aberrant perforating vessels leading to hydranencephaly. Mutations and a large deletion in the FLVCR2 gene have been revealed in the families with Fowler syndrome. FLVCR2 encodes a transmembrane transporter of the major facilitator superfamily (MFS) hypothesized to be involved in regulation of growth, calcium exchange, and homeostasis.

Genes
  FLVCR2 (FLVCR choline and putative heme transporter 2)

Classification
  Human diseases in ICD-11 classification > 08 Diseases of the nervous system > Cerebrovascular diseases > 8B26  Vascular syndromes of brain in cerebrovascular diseases

Cross-references
  ICD-11: 8B26.Y
  OMIM: 225790

References
  Meyer E et al. Mutations in FLVCR2 are associated with proliferative vasculopathy and hydranencephaly-hydrocephaly syndrome (Fowler syndrome). Am J Hum Genet 86:471-8 (2010) doi:10.1016/j.ajhg.2010.02.004
  Thomas S et al. High-throughput sequencing of a 4.1 Mb linkage interval reveals FLVCR2 deletions and mutations in lethal cerebral vasculopathy. Hum Mutat 31:1134-41 (2010) doi:10.1002/humu.21329
